2610002J02Rik: innate immunity interactions
Curated in InnateDB. Organism: Mus musculus.

- Stat4 interacts with 2610002J02Rik (transcriptional regulation; 2610002J02Rik dna). chromatin immunoprecipitation array, CD4-positive helper T cell, PMID 19710469